ALS2CR11: innate immunity interactions
Curated in InnateDB. Organism: Homo sapiens.

ALS2CR11 interacts with CREB1 (physical association; ALS2CR11 dna). chromatin immunoprecipitation array, lymphocyte, chronic myeloid leukemia cell line, PMID 18160048